importin-13
KEGG ortholog K25202
Symbol: IPO13, RANBP13

[Pathways]
- Nucleocytoplasmic transport (map03013)

[Genes in model organisms]
- Homo sapiens (human): IPO13
- Mus musculus (house mouse): Ipo13
- Drosophila melanogaster (fruit fly): cdm
- Rattus norvegicus (rat): Ipo13
